MNXR172144: alcohol dehydrogenase (nicotinoprotein)

Reaction: 3-Phenyl-1-propanol + N,N-dimethyl-4-nitrosoaniline = 3-phenylpropanal + 4-(hydroxylamino)-N,N-dimethylaniline
Mass and charge balanced.
EC numbers: 1.1.99.36 (alcohol dehydrogenase (nicotinoprotein))

The same reaction in each source database:
- SABIO-RK 14254: 3-Phenyl-1-propanol + N,N-Dimethyl-4-nitrosoaniline = 4-(Hydroxylamino)-N,N-dimethylaniline + 3-Phenylpropionaldehyde
